# DICER1
Type: protein
Organism: Homo sapiens
Identifier: Q9UPY3
Protein name: Endoribonuclease Dicer

Curated causal relations that act on it:
1. TARBP2 (RISC-loading complex subunit TARBP2) up-regulates DICER1 by binding.
  Evidence (PMID 16142218; Homo sapiens): Dicer and trbp interact in vivo and in vitro /our data indicate that trbp is primarily required for the assembly and/or functioning of si? Or mi?RISCs In mammalian cells, but it may also facilitate the cleavage of pre?miRNAs By dicer.
2. TARDBP (TAR DNA-binding protein 43) up-regulates the quantity of DICER1 by post transcriptional regulation.
  Evidence (PMID 32620127; Drosophila melanogaster): Molecularly, we observed that TBPH regulates the expression levels of Dicer-2 by direct protein-mRNA interactions in vivo. In agreement with this idea, we found that the suppression of TDP-43 induces the downregulation of Dicer in human neuroblastoma cell lines signifying that the TDP-43 function is required to prevent defects in Dicer protein expression or stability
3. SOX4 (Transcription factor SOX-4) up-regulates the quantity of DICER1 by transcriptional regulation.
  Evidence (PMID 22689055; Homo sapiens, melanoma cell): .... showed that Sox4 positively regulates Dicer expression by binding to its promoter sequences and enhancing its activity. We found that knockdown of Dicer enhances the matrigel invasion of melanoma cells by at least twofold. In addition, we revealed that overexpression of exogenous Dicer reverts the enhanced melanoma cell invasion upon Sox4 knockdown